Type: synthetic organic

Targets:
regulator of G-protein signaling 19 [RGS19] (inhibitor, inhibition; pIC50 6.0; human; PMID 29460621)
regulator of G-protein signaling 4 [RGS4] (inhibitor, inhibition, selective; pIC50 7.5; human; PMID 21329361, 22368763)
regulator of G-protein signaling 8 [RGS8] (inhibitor, inhibition; pIC50 5.0; human; PMID 21329361, 22368763, 31543506, 29460621)

Ligand: CCG-50014